Pathway: XMP biosynthesis via de novo pathway
Organism: Escherichia coli O157:H7

Class: Purine metabolism

Sub-pathway: XMP from IMP
Step 1 of 1: Inosine-5'-monophosphate dehydrogenase, gene guaB (Z3772), UniProt P0ADG8, EC 1.1.1.205
  IMP + NAD(+) + H2O = XMP + NADH + H(+) [RHEA:11708]
  Cofactors: K(+)
  Regulation: Mycophenolic acid (MPA) is a non-competitive inhibitor that prevents formation of the closed enzyme conformation by binding to the same site as the amobile flap. In contrast, mizoribine monophosphate (MZP) is a competitive inhibitor that induces the closed conformation. MPA is a potent inhibitor of mammalian IMPDHs but a poor inhibitor of the bacterial enzymes. MZP is a more potent inhibitor of bacterial IMPDH.
  Evidence for the pathway: by sequence model
